Target: PKN2
Organism: Homo sapiens
Identifier: Q16513
Protein name: Serine/threonine-protein kinase N2

Regulation collected from pathway and interaction resources:
- PDPK1 (3-phosphoinositide-dependent protein kinase 1) activates PKN2 [ELM, HINT, HPRD, HPRD-phos, InnateDB, LMPID, Lit-BM-17, PhosphoPoint, PhosphoSite, SIGNOR, dbPTM, iPTMnet, phosphoELM; PMID 10698939, 10764742, 16219676, 11781095, 25518860, 10753910, 18669648, 15302935, 10792047]
- RHOA (Transforming protein RhoA) activates PKN2 [HINT, HPRD, Lit-BM-17, SIGNOR, SPIKE, Wang; PMID 33961781, 34591642, 8910519, 9446575, 9121475, 27270401, 18835241]
- PDK1 ([Pyruvate dehydrogenase (acetyl-transferring)] kinase isozyme 1, mitochondrial) activates PKN2 [HPRD, HPRD-phos, Kinexus, PhosphoPoint, PhosphoSite, SIGNOR, SPIKE, iPTMnet, phosphoELM; PMID 10753910, 18669648, 10764742, 15302935, 18835241, 17110931]
- MTOR (Serine/threonine-protein kinase mTOR) acts on PKN2 [PhosphoSite; PMID 17446865, 19723632, 31451768]
- MAP3K2 (Mitogen-activated protein kinase kinase kinase 2) activates PKN2 [HINT, HPRD, Wang; PMID 10818102, 12640115]
- AKT1 (RAC-alpha serine/threonine-protein kinase) acts on PKN2 [HPRD, Lit-BM-17, PhosphoPoint; PMID 10926925]
- CASP3 (Caspase-3) acts on PKN2 [HPRD, HPRD-phos; PMID 9368003]
- CDK1 (Cyclin-dependent kinase 1) acts on PKN2 [HPRD, Kinexus, PhosphoSite, iPTMnet, phosphoELM; PMID 18691976]
- PTPN13 (Tyrosine-protein phosphatase non-receptor type 13) acts on PKN2 [DOMINO, ELM, HPRD, IntAct, Lit-BM-17, PDZBase, SPIKE; PMID 11356191]
- AR (Androgen receptor) regulates transcription of PKN2 [HTRIdb; PMID 20610535]
- TRIM28 (Transcription intermediary factor 1-beta) regulates transcription of PKN2 [PAZAR; PMID 17542650]
- Transcription factors without a cited paper, each regulates transcription of PKN2: E2F4 [PAZAR, RegNetwork, TRED, DoRothEA confidence A]
- Small molecules without a cited paper, each acts on PKN2: 176870, 25141092, 3062316 [CancerDrugsDB]
- Cleavage at Asp117 by CASP3 [HPRD; PMID 9368003]
- Phosphorylation at Ser535 by CDK1 [HPRD, KEA, PhosphoSite, phosphoELM; PMID 18691976]
- Cleavage at Asp700 by CASP3 [HPRD; PMID 9368003]
- Phosphorylation at Thr816 by PDPK1 [HPRD, KEA, PhosphoSite, SIGNOR, dbPTM, phosphoELM; PMID 10753910, 18669648, 15302935, 10792047]; PDK1 [HPRD, KEA, PhosphoSite, SIGNOR, phosphoELM; PMID 10753910, 18669648, 10764742, 15302935]
- Phosphorylation at Thr951 by PDPK1 [HPRD, KEA; PMID 10753910]; PDK1 [HPRD, KEA; PMID 10753910]
- Phosphorylation at Thr958 by MTOR [PhosphoSite]
- Binding partners, no direction known: PKN2 [BioGRID, HINT; PMID 10818102, 15364941]

Intercellular roles and location: extracellular, intracellular, receptor
NetPath pathways: Epidermal growth factor receptor (EGFR)